Signaling pathways in follicular cells are shown
Estrogens and Stem Cells in Thyroid Cancer. Mariangela Zane, et al. Front Endocrinol (Lausanne). 2014;5:124. PMC4110518, F2

Signaling pathways in follicular cells are shown. The main regulators of thyroid proliferation and function act through TSH signaling and GF pathway. THs control the secretion of TSH, which binds to TSH-R and induces the coupling of G-proteins stimulating AC and PLC. TSH also acts via PI3K pathway. GFs act via MAPK and PI3K pathways regulating the expression of genes involved in survival, cell cycle progression, and proliferation. Estrogens regulate proliferation, cell motility, differentiation, and apoptosis through four different mechanisms: (1) genomic (or classical) estrogen-signaling: E2–ER complex translocates into the nucleus, where it binds to ERE-sequences; (2) ERE-independent genomic actions (TFs cross-talk): genes lacking in ERE-sequences are activated by other TFs in the nucleus through protein–protein interactions; (3) non-genomic (or membrane-initiated) estrogen-signaling: E2 activation of plasma membrane-associated ER and GPR30 trigger the activation of MAPK and PI3K pathways and/or increases the Ca2+ levels; (4) ligand-independent signaling: in absence of E2, GFs can stimulate ERs directly or indirectly through MAPK and/or PI3K pathways. THs play a critical role in development and homeostasis. Nuclear TRs activate gene expression by binding to RXR, which in turn bind to TRE-sequences. Given that EREs share a similar nucleotide sequence with TREs, ERs and TRs can interact and regulate several transcriptional responses. The cross-talk between genomic and non-genomic pathways and other integrative signaling lead to a synergic cell response.
